Reaction: acetyl-CoA + 2-phenylethanol = phenethyl acetate + CoA
Mass and charge balanced.
Compounds:
- acetyl-CoA (MNXM1104266; chebi:57288), C23H34N7O17P3S, charge -4, SMILES CC(=O)SCCNC(=O)CCNC(=O)[C@H](O)C(C)(C)COP(=O)([O-])OP(=O)([O-])OC[C@H]1O[C@@H](N2C=NC3=C2N=CN=C3N)[C@H](O)[C@@H]1OP(=O)([O-])[O-]
- 2-phenylethanol (MNXM2476; chebi:49000), C8H10O, charge 0, SMILES OCCC1=CC=CC=C1
- phenethyl acetate (MNXM12629; chebi:31988), C10H12O2, charge 0, SMILES CC(=O)OCCC1=CC=CC=C1
- CoA (MNXM727276; chebi:57287), C21H32N7O16P3S, charge -4, SMILES CC(C)(COP(=O)([O-])OP(=O)([O-])OC[C@H]1O[C@@H](N2C=NC3=C2N=CN=C3N)[C@H](O)[C@@H]1OP(=O)([O-])[O-])[C@@H](O)C(=O)NCCC(=O)NCCS

The same reaction in each source database:
- BiGG: Coenzyme A + Phenethyl acetate C10H12O2 = Acetyl-CoA + 2 phenylethanol C8H10O
- MetaCyc: 2-phenylethanol + acetyl-CoA => phenylethyl acetate + coenzyme A
- Rhea: 2-phenylethanol + acetyl-CoA = phenethyl acetate + CoA
- ModelSEED: Acetyl-CoA + 2-phenylethanol = CoA + Phenethyl acetate

Names: Alcohol Acetyltransferase Phenylethanol alcohol; phenylethanol acetyltransferase; Alcohol Acetyltransferase (Phenylethanol alcohol); RXN-13542.c; acetyl-CoA-benzylalcohol acetyltransferase; alcohol O-acetyltransferase
EC numbers: 2.3.1.224 (acetyl-CoA-benzylalcohol acetyltransferase); 2.3.1.84 (alcohol O-acetyltransferase)
Source identifiers: BiGG OHACT5, MetaCyc RXN-13542, Rhea 64836, ModelSEED rxn13371
MetaNetX MNXR188579
